agpat9, 1-acylglycerol-3-phosphate O-acyltransferase 9 (Danio rerio)
============================================================

Lipid-related gene in the LIPID MAPS Proteome Database (LMP011826). Gene ID 436958. UniProt Q6DG38.

Synonyms: zgc:91857; wu:fd56f04
GO function: transferase activity, transferring acyl groups (IEA)
Domains: Phospholipid/glycerol acyltransferase